KIR2DL3: innate immunity interactions
Curated in InnateDB. Organism: Homo sapiens.

KIR2DL3 directly interacts with HLA-B (direct interaction; KIR2DL3 DNA). fluorescence polarization spectroscopy, PMID 19858347
KIR2DL3 directly interacts with HLA-C (direct interaction; KIR2DL3 DNA). fluorescence polarization spectroscopy, PMID 19858347
RUNX3 physically associates with KIR2DL3 (physical association; RUNX3 DNA, KIR2DL3 DNA). electrophoretic mobility supershift assay, natural killer cell, peripheral blood mononuclear cell, PMID 15778373
TYROBP physically associates with KIR2DL3 (direct interaction; KIR2DL3 DNA). anti tag coimmunoprecipitation, PMID 15845448